nevadensin biosynthesis

Organisms with evidence: Ocimum basilicum
Source: MetaCyc

Identifier: PWY-7298
Pathway class: Flavone Biosynthesis
Linked pathways: salvigenin -> salvigenin biosynthesis
Expected taxonomic range: Viridiplantae
Expected taxonomic range: Viridiplantae

Reactions in order:
1. salvigenin => 8-hydroxy-salvigenin (RXN-14657)
   enzyme: salvigenin 8-hydroxylase, gene not recorded
2. S-adenosyl-L-methionine + 8-hydroxy-salvigenin => H+ + S-adenosyl-L-homocysteine + gardenin B (EC 2.1.1.-; RXN-14639)
   enzyme: 8-hydroxy-salvigenin 8-O-methyltransferase, gene not recorded (protein flavonoid 8-O-methyltransferase)
   enzyme: 8-hydroxy-salvigenin 8-O-methyltransferase [Ocimum basilicum], encoded by F8OMT-1
3. gardenin B + 2-oxoglutarate + oxygen => nevadensin + formaldehyde + succinate + CO2 (EC 1.14.11.-; RXN-14655)
   enzyme: gardenin B 7-O-demethylase, gene not recorded
4. 8-hydroxy-salvigenin + 2-oxoglutarate + oxygen => pilosin + formaldehyde + succinate + CO2 (EC 1.14.11.-; RXN-14656)
   enzyme: 8-hydroxy-salvigenin 7-O-demethylase, gene not recorded
   follows step 1
5. S-adenosyl-L-methionine + pilosin => H+ + S-adenosyl-L-homocysteine + nevadensin (EC 2.1.1.-; RXN-14635)
   enzyme: pilosin 8-O-methyltransferase, gene not recorded (protein flavonoid 8-O-methyltransferase)
   enzyme: pilosin 8-O-methyltransferase [Ocimum basilicum], encoded by PFOMT-1, F8OMT-1

Genes (2): F8OMT-1, PFOMT-1
